# (2E,6E)-farnesyl-diphosphate diphosphate-lyase (patchoulol-forming)
KEGG reaction R09629

Equation:
trans,trans-Farnesyl diphosphate + H2O <=> Patchoulol + Diphosphate

Compounds:
* H2O (C00001, H2O)
* Diphosphate (C00013, H4P2O7)
* trans,trans-Farnesyl diphosphate (C00448, C15H28O7P2)
* Patchoulol (C19755, C15H26O)

Substrate-product pairs:
* trans,trans-Farnesyl diphosphate / Patchoulol (RC02591)

Pathways:
* Sesquiterpenoid and triterpenoid biosynthesis (map00909)

Enzymes:
* patchoulol synthase (EC 4.2.3.70)

Orthologs:
* patchoulol/alpha-guaiene/delta-guaiene synthase (TPS177, K15807)

Cross-references:
* RHEA: 29506
